Pathway: protein lipoylation via exogenous pathway
Organism: Escherichia coli (strain SE11)

Class: Protein modification

Sub-pathway: protein N(6)-(lipoyl)lysine from lipoate
Step 1 of 2: Lipoate-protein ligase A, gene lplA (ECSE_4661), UniProt B6I6N3, EC 6.3.1.20
  L-lysyl-[lipoyl-carrier protein] + (R)-lipoate + ATP = N(6)-[(R)-lipoyl]-L-lysyl-[lipoyl-carrier protein] + AMP + diphosphate + H(+) [RHEA:49288]
  Location: Cytoplasm
  Function: Catalyzes both the ATP-dependent activation of exogenously supplied lipoate to lipoyl-AMP and the transfer of the activated lipoyl onto the lipoyl domains of lipoate-dependent enzymes.
  Evidence for the pathway: by sequence model
Step 2 of 2: Lipoate-protein ligase A, gene lplA (ECSE_4661), UniProt B6I6N3, EC 6.3.1.20
  L-lysyl-[lipoyl-carrier protein] + (R)-lipoate + ATP = N(6)-[(R)-lipoyl]-L-lysyl-[lipoyl-carrier protein] + AMP + diphosphate + H(+) [RHEA:49288]
  Location: Cytoplasm
  Function: Catalyzes both the ATP-dependent activation of exogenously supplied lipoate to lipoyl-AMP and the transfer of the activated lipoyl onto the lipoyl domains of lipoate-dependent enzymes.
  Evidence for the pathway: by sequence model
